BRCA1-BARD1-BACH1 (BRCA1-BARD1-BACH1(BRIP1))
Signalling relations curated in SPIKE. Organism: Homo sapiens.

Complex with members: BRCA1, BARD1, BRIP1